MNXR115594: reaction in the MetaNetX namespace

Reaction: (S)-4-hydroxymandelate + an electron-transfer quinone = an electron-transfer quinol + 4-hydroxyphenylglyoxylate
Mass and charge balanced.
Compounds:
- (S)-4-hydroxymandelate (MNXM1301; chebi:17210), C8H7O4, charge -1, SMILES O=C([O-])[C@@H](O)C1=CC=C(O)C=C1
- an electron-transfer quinone (MNXM2824; metacycM:ETR-Quinones), C6O2*4, charge 0, SMILES [*]C1=C([*])C(=O)C([*])=C([*])C1=O
- an electron-transfer quinol (MNXM162252; metacycM:ETR-Quinols), C6H2O2*4, charge 0, SMILES [*]C1=C([*])C(O)=C([*])C([*])=C1O
- 4-hydroxyphenylglyoxylate (MNXM2085; chebi:58586), C8H5O4, charge -1, SMILES O=C([O-])C(=O)C1=CC=C(O)C=C1
EC numbers: 1.1.5

The same reaction in each source database:
- MetaCyc 4-HYDROXYMANDELATE-OXY-RXN: (S)-4-hydroxymandelate + an electron-transfer quinone => 4-hydroxyphenylglyoxylate + an electron-transfer quinol
- ModelSEED rxn44763: (S)-4-Hydroxymandelate + ETR-Quinones = 4-Hydroxybenzoylformate + ETR-Quinols
